microRNA 34b
KEGG ortholog K16983
Symbol: MIR34B

## Pathways
* MicroRNAs in cancer (map05206)

## Functional classification
* KEGG Orthology (KO) > Brite Hierarchies > Protein families: signaling and cellular processes > Exosome
* KEGG Orthology (KO) > Brite Hierarchies > RNA family > Non-coding RNAs
* Exosome > Exosomal RNA > Exosomal RNA of melanoma cells
* Non-coding RNAs > Small non-coding RNA > Micro RNA

## Genes in model organisms
* Homo sapiens (human): MIR34B, MIR34C
* Mus musculus (house mouse): Mir34b
* Drosophila melanogaster (fruit fly): mir-34
* Rattus norvegicus (rat): Mir34b
* Danio rerio (zebrafish): mir34b

## References
* Hermeking H. The miR-34 family in cancer and apoptosis. Cell Death Differ 17:193-9 (2010) PMID:19461653
* Kumamoto K et al. Nutlin-3a activates p53 to both down-regulate inhibitor of growth 2 and up-regulate mir-34a, mir-34b, and mir-34c expression, and induce senescence. Cancer Res 68:3193-203 (2008) PMID:18451145
